3-deoxy-D-manno-octulosonate biosynthesis in Actinobacillus succinogenes (strain ATCC 55618 / DSM 22257 / CCUG 43843 / 130Z)

Class: Carbohydrate biosynthesis

Sub-pathway: 3-deoxy-D-manno-octulosonate from D-ribulose 5-phosphate
Step 2 of 3: 2-dehydro-3-deoxyphosphooctonate aldolase, gene kdsA (Asuc_1433), UniProt A6VP95, EC 2.5.1.55
  D-arabinose 5-phosphate + phosphoenolpyruvate + H2O = 3-deoxy-alpha-D-manno-2-octulosonate-8-phosphate + phosphate [RHEA:14053]
  Location: Cytoplasm
  Evidence for the pathway: by sequence model
